Organism: Wolbachia pipientis wMel

Sub-pathway: heme A from heme O
Step 1 of 1: Heme A synthase, gene ctaA (WD_0432), UniProt Q73HV8, EC 1.17.99.9
  Fe(II)-heme o + 2 A + H2O => Fe(II)-heme a + 2 AH2 [RHEA:63388]
  Cofactors: heme b
  Location: Cell membrane; Multi-pass membrane protein
  Evidence for the pathway: by sequence model

Pathway: heme A biosynthesis (porphyrin-containing compound metabolism) in Wolbachia pipientis wMel.
